Organism: Homo sapiens
Category: Metabolic

## Description
Metabolites of Medifoxamine are predicted with biotransformer.

## Proteins
Cytochrome P450 3A4 (CYP3A4, P08684)

## Compounds and other labels in the diagram
Liver

## References
PMID 35536252, PMID 11181494, PMID 3460094, PMID 3267210

Pathway: Medifoxamine Predicted Metabolism Pathway (SMP0174541, PW176216)